Pathway figure: JCYSTLF exerted an anti-senescence effect through regulating the HIF-1A/autophagy pathway in diabetic kidneys
Paper: Network analysis to explore the anti-senescence mechanism of Jinchan Yishen Tongluo Formula (JCYSTLF) in diabetic kidneys. Hongmei Lu, et al. Heliyon. 2024 May 15;10(9). PMC11076649, F8
Candidate Homo sapiens genes, from OCR of the figure and alias matching: ATG5, HLA-DRB1, STX17

Caption: JCYSTLF exerted an anti-senescence effect through regulating the HIF-1α/autophagy pathway in diabetic kidneys. Combined with LC-MS/MS, TCMSP, literature reports, network analysis, and experiment validation identified compounds characterization of JCYSTLF and explored JCYSTLF's anti-senescence mechanism. Misfolded proteins and damaged organelles are degraded mainly by autophagy lysosome pathway. In diabetic kidneys, dysfunctional autophagy induces the accumulation of misfolded proteins and damaged organelles, and accelerates kidney senescence. JCYSTLF increases the levels of HIF-1α to improve dysfunctional autophagy, and delays diabetic kidneys senescence
